SCGN (secretagogin, EF-hand calcium binding protein)
Signalling relations curated in SPIKE. Organism: Homo sapiens.

- Interacts with: SNAP23 (IP) [PMID 16189514]